Organism: Homo sapiens
Type: enzyme
EC: 2.7.10.1
General function: Involved in receptor activity
Domains: Pkinase_Tyr (PF07714), PSI (PF01437), Sema (PF01403), TIG (PF01833)

Associated metabolites
Adenosine triphosphate; ADP

Gene Ontology
Component: integral to membrane; intrinsic to membrane; membrane part; cell part; membrane
Function: hepatocyte growth factor receptor activity; transmembrane receptor protein tyrosine kinase activity; protein tyrosine kinase activity; protein kinase activity; receptor activity; purine nucleoside binding; binding; catalytic activity; nucleoside binding; transferase activity; signal transducer activity; kinase activity; molecular transducer activity; transferase activity, transferring phosphorus-containing groups; protein binding; atp binding; adenyl ribonucleotide binding; adenyl nucleotide binding
Process: protein amino acid phosphorylation; signaling pathway; enzyme linked receptor protein signaling pathway; transmembrane receptor protein tyrosine kinase signaling pathway; metabolic process; multicellular organismal development; hepatocyte growth factor receptor signaling pathway; multicellular organismal process; phosphorylation; cell surface receptor linked signaling pathway; signaling; cellular metabolic process; phosphate metabolic process; phosphorus metabolic process

References
PMID 15489334, PMID 12690205, PMID 11181995

Protein: Met proto-oncogene (Hepatocyte growth factor receptor) (gene MET, UniProt P08581, HMDBP09447, locus 7q31); also called SubName: Met proto-oncogene (Hepatocyte growth factor receptor), isoform CRA_c